arginine in an organism that the file does not name
Subsystem of OptFlux repository model iJK849, a genome-scale metabolic model of an organism that the file does not name. It holds 1 reaction.

1. argininosuccinate lyase
   N(omega)-(L-Arginino)succinate → fum + arg  (cytosol)